Quinic Acid
Homo sapiens, Comparative Toxicogenomics Database, MeSH D011801

Interactions in context:
- [Hydrogen Peroxide co-treated with Quinic Acid analog] results in increased expression of CAT mRNA (PMID 21751221)
- [Hydrogen Peroxide co-treated with Quinic Acid analog] results in increased expression of DDIT3 mRNA (PMID 21751221)
- [Hydrogen Peroxide co-treated with Quinic Acid analog] results in increased expression of ERCC1 mRNA (PMID 21751221)
- [Hydrogen Peroxide co-treated with Quinic Acid analog] results in increased expression of GADD45A mRNA (PMID 21751221)
- [Hydrogen Peroxide co-treated with Quinic Acid analog] results in decreased expression of GPX1 mRNA (PMID 21751221)
- [Hydrogen Peroxide co-treated with Quinic Acid analog] results in increased expression of GSS mRNA (PMID 21751221)
- [Hydrogen Peroxide co-treated with Quinic Acid analog] results in increased expression of HMOX2 mRNA (PMID 21751221)
- [Hydrogen Peroxide co-treated with Quinic Acid analog] results in increased expression of LIG4 mRNA (PMID 21751221)
- [Hydrogen Peroxide co-treated with Quinic Acid analog] results in increased expression of MSH2 mRNA (PMID 21751221)
- [Hydrogen Peroxide co-treated with Quinic Acid analog] results in increased expression of PCNA mRNA (PMID 21751221)
- [Hydrogen Peroxide co-treated with Quinic Acid analog] results in increased expression of POLD2 mRNA (PMID 21751221)
- [Hydrogen Peroxide co-treated with Quinic Acid analog] results in increased expression of PRDX4 mRNA (PMID 21751221)
- [Hydrogen Peroxide co-treated with Quinic Acid analog] results in increased expression of RPA2 mRNA (PMID 21751221)
- [Hydrogen Peroxide co-treated with Quinic Acid analog] results in increased expression of RPA3 mRNA (PMID 21751221)
- [Hydrogen Peroxide co-treated with Quinic Acid analog] results in increased expression of TDG mRNA (PMID 21751221)
- [Hydrogen Peroxide co-treated with Quinic Acid analog] results in increased expression of TXN mRNA (PMID 21751221)
- [Hydrogen Peroxide co-treated with Quinic Acid analog] results in increased expression of TXNRD1 mRNA (PMID 21751221)
- [Hydrogen Peroxide co-treated with Quinic Acid analog] results in increased expression of XPA mRNA (PMID 21751221)
- [Hydrogen Peroxide co-treated with Quinic Acid analog] results in increased expression of XRCC1 mRNA (PMID 21751221)
- [Hydrogen Peroxide co-treated with Quinic Acid analog] results in increased expression of XRCC5 mRNA (PMID 21751221)

Effects on cell and tissue processes:
- Quinic Acid analog results in increased cell death, in Stomach, Cell Line, Tumor (PMID 27894855)
- Quinic Acid results in increased cell death, in Stomach, Cell Line, Tumor (PMID 27894855)
- Quinic Acid analog inhibits the reaction [Hydrogen Peroxide results in increased lipid oxidation], in K562 Cells (PMID 21751221)
- Quinic Acid analog inhibits the reaction [[Hydrogen Peroxide results in increased lipid oxidation] which results in increased abundance of Malondialdehyde], in K562 Cells (PMID 21751221)
- Quinic Acid analog inhibits the reaction [Hydrogen Peroxide results in increased positive regulation of DNA catabolic process], in K562 Cells (PMID 21751221)
